Organism: Homo sapiens

Regulation collected from pathway and interaction resources:
1. CDK2 (Cyclin-dependent kinase 2) acts on [this gene product] [HPRD, PhosphoPoint; PMID 11042687]
2. MYC (Myc proto-oncogene protein) activates [this gene product] [SPIKE; PMID 17093053]
3. Binding partners, no direction known: E2F1 [HINT, HPRD, Lit-BM-17; PMID 11042687, 9181131]; HNRNPK [HPRD, HuRI, SPIKE; PMID 16189514, 16713569]; KHDRBS2 [HuRI, IntAct; PMID 25416956, 32296183]; KRTAP10-7 [HuRI, IntAct; PMID 25416956, 32296183]; KRTAP10-9 [HuRI, IntAct; PMID 25416956, 32296183]; KRTAP4-12 [HPRD, SPIKE; PMID 16189514, 16713569]; KRTAP5-9 [HuRI, IntAct; PMID 25416956, 32296183]; MDFI [HPRD, HuRI, IntAct, SPIKE; PMID 16189514, 25416956, 32296183, 16713569]; PILRA [HINT, IntAct; PMID 22396535, 30388101]; PLSCR1 [HPRD, SPIKE; PMID 16189514, 16713569]

Intercellular roles and location: intracellular, transmembrane

Target: NPDC1
Identifier: Q9NQX5
Protein name: Neural proliferation differentiation and control protein 1